Organism: Homo sapiens

Regulation collected from pathway and interaction resources:
Binding partners, no direction known: SKP1 [HuRI, InnateDB; PMID 18203720]

Intercellular roles and location: intracellular

Target: FBXO27
Identifier: Q8NI29
Protein name: F-box only protein 27